Caption: Xylose assimilation and its metabolism in the pentose interconversion. Only xylose uses this metabolic pathway from among the CS tested. Up-regulated genes when using xylose: xylT (corresponding to symporter) and the operon xylAB (corresponding to xylose isomerase XylA, and xylulose kinase XylB). XylR is the regulatory element that effects over xylT, xylA and xylB
Paper: Glycosyltransferases Expression Changes in Leuconostoc mesenteroides subsp. mesenteroides ATCC 8293 Grown on Different Carbon Sources. Luz Cristina Vallejo-García, et al. Foods. 2023 May;12(9). PMC10177778, F3
Pathway figure: Xylose assimilation and its metabolism in the pentose interconversion
